Regulatory module: Module M56.23: detoxification of copper ion
Species: Escherichia coli str. K-12 substr. MG1655
Database: Abasy Atlas
Enriched processes: detoxification of copper ion (GO:0010273, q = 3.0e-02); ion transmembrane transport (GO:0034220, q = 3.0e-02)
Method: natural decomposition of the regulatory network into locally independent modules

Genes:
- copA: Cu+ efflux ATPase
- cueO: multicopper oxidase with role in copper homeostasis
- cueR: CueR transcriptional dual regulator
